Excitatory Amino Acid Agonists
Ixodes scapularis, Comparative Toxicogenomics Database, MeSH D018690

Effects on cell and tissue processes:
- [Excitatory Amino Acid Agonists results in increased positive regulation of anion channel activity] which results in increased extracellularly glutamate-gated chloride channel activity, in Oocytes (PMID 29957333)
- fipronil inhibits the reaction [[Excitatory Amino Acid Agonists results in increased positive regulation of anion channel activity] which results in increased extracellularly glutamate-gated chloride channel activity], in Oocytes (PMID 29957333)
- picrotoxinin inhibits the reaction [[Excitatory Amino Acid Agonists results in increased positive regulation of anion channel activity] which results in increased extracellularly glutamate-gated chloride channel activity], in Oocytes (PMID 29957333)
- Excitatory Amino Acid Agonists results in increased positive regulation of anion channel activity, in Oocytes (PMID 29957333)
- fipronil inhibits the reaction [Excitatory Amino Acid Agonists results in increased positive regulation of anion channel activity], in Oocytes (PMID 29957333)
- picrotoxinin inhibits the reaction [Excitatory Amino Acid Agonists results in increased positive regulation of anion channel activity], in Oocytes (PMID 29957333)
